Relations of Homo sapiens TMEM135 in Comparative Toxicogenomics Database, through Pathway Commons
Pathway Commons computed the links between genes from records about chemicals. Many just mean that two genes share a chemical or a treatment in the cited papers.

TMEM135 has its expression controlled by PPARA [PMID 19710929].
TMEM135 is affected by (-)-epigallocatechin 3-gallate [PMID 22079256]; 17beta-estradiol [PMID 31614463]; 2,2',5,5'-tetrachlorobiphenyl [PMID 36804509]; Arsenic [PMID 25304211]; CGP 52608 [PMID 28238834]; Lactic Acid [PMID 30851411]; N-Nitrosopyrrolidine [PMID 32234424]; O-methyleugenol [PMID 32234424]; aflatoxin B1 [PMID 19770486, 20106945, 22100608, 27153756]; all-trans-retinoic acid [PMID 33167477]; aristolochic acid A [PMID 33212167]; benzo[a]pyrene [PMID 19770486, 20064835, 20106945, 21632981, 27901495, 32234424]; bisphenol A [PMID 29275510, 34186270]; cadmium atom [PMID 35301059]; carbamazepine [PMID 25979313]; copper(II) sulfate [PMID 19549813]; cyclosporin A [PMID 19770486, 20106945, 25562108]; dicrotophos [PMID 28302478]; leflunomide [PMID 28988120]; methylmercury chloride [PMID 23179753, 27188386]; paracetamol [PMID 22230336]; pirinixic acid [PMID 19710929]; potassium chromate [PMID 22079256]; quercetin [PMID 21632981]; sunitinib [PMID 31533062].
TMEM135 is affected by valproic acid [PMID 25979313, 27188386, 29154799].
TMEM135 is in a complex with RORA.